EC 2.7.1.160: 2'-phosphotransferase (BRENDA) (part 1 of 2)
Reaction: 2'-phospho-[ligated tRNA] + NAD+ = mature tRNA + ADP-ribose 1'',2''-phosphate + nicotinamide
Class: Transferases > Transferring phosphorus-containing groups > Phosphotransferases with an alcohol group as acceptor
Synonyms: 2'-phosphotransferase, AtPt, HeLa cell 2'-phosphotransferase, human TRPT1, KptA, mTPT1, NAD+-dependent 2'-phosphotransferase, RNA 2'-phosphotransferase, Tpt1, Tpt1p, tRNA 2'-phosphotransferase, Trpt1, yeast 2'-phosphotransferase
MetaCyc pathways: tRNA splicing I

Culver, G.M.; McCraith, S.M.; Consaul, S.A.; Stanford, D.R.; Phizicky, E.M. A 2'-phosphotransferase implicated in tRNA splicing is essential in Saccharomyces cerevisiae (1997), J. Biol. Chem., 272, 13203-13210.
Organisms: Escherichia coli, Homo sapiens, Mus musculus, Saccharomyces cerevisiae, Schizosaccharomyces pombe
Protein: TPT1 (Q12272) [Saccharomyces cerevisiae]; clone c2c4 [Schizosaccharomyces pombe]
Substrates and products: 2'-phospho-[ligated tRNA] + NAD+ -> mature tRNA + ADP ribose-1'',2''-phosphate + nicotinamide + H2O [Saccharomyces cerevisiae]
Molecular weight: 30000 Da (gel filtration) [Saccharomyces cerevisiae]
Storage: -20°C, Tris-buffer, pH 7.5, 50% (m/v) glycerol, 3 months [Saccharomyces cerevisiae]
Cloning: expression in Escherichia coli strain RZ510 [Saccharomyces cerevisiae]
Purification: purified 28000fold by Orange A Sepharose column, 4fold less pure by streamlined purification procedure [Saccharomyces cerevisiae]
Names used: Tpt1 [Saccharomyces cerevisiae]

Steiger, M.A.; Kierzek, R.; Turner, D.H.; Phizicky, E.M. Substrate recognition by a yeast 2'-phosphotransferase involved in tRNA splicing and by its Escherichia coli homolog (2001), Biochemistry, 40, 14098-14105.
Organisms: Escherichia coli, Saccharomyces cerevisiae
Substrates and products: 18-mer 2' phosphorylated RNA -> ? [Escherichia coli]; 18-mer 2' phosphorylated RNA -> ? (pACAAGACUCUAA-(2-phosphate)AUCUUG) [Saccharomyces cerevisiae]; 2'-phospho-[ligated tRNA] -> ? [Escherichia coli, Saccharomyces cerevisiae]; 2'-phospho-[ligated tRNA] + NAD+ -> mature tRNA + ADP-ribose 1'',2''-phosphate + nicotinamide [Escherichia coli]; 3-mer 2' phosphorylated RNA -> ? (pApA-(2-phosphate)pA, pApU-(2-phosphate)pA, pUpU-(2-phosphate)pU, pApApA-(2-phosphate),pApApA-(2-phosphate)p, pApApA-(2-phosphate)1OCH3) [Saccharomyces cerevisiae]; 3-mer 2' phosphorylated RNA -> ? (pApa-(2-phosphate)pA, pUpU-(2-phosphate)pU, pAAA-(2-phosphate)p and pAAA-(2-phosphate)pOCH3) [Escherichia coli]; 8-mer 2' phosphorylated RNA -> ? [Escherichia coli]; 8-mer 2' phosphorylated RNA -> ? (pGUAA-(2-phosphate)AUCU) [Saccharomyces cerevisiae]
Inhibitors (-): ApGpApUpUpUpApC (oligonucleotide, which lacks secondary structure and has no terminal phosphate) [Saccharomyces cerevisiae]; [pre-tRNA] (intron-containing yeast [pre-tRNA], which has the same structure as mature yeast [tRNA], except in the region of the intron) [Saccharomyces cerevisiae]; [tRNA] (mature Escherichia coli [tRNA], has canonical tRNA structue) [Saccharomyces cerevisiae]
KM: 0.00000035 mM for 2'-phospho-[ligated tRNA] [Saccharomyces cerevisiae]; 0.0000017 mM for 18-mer 2' phosphorylated RNA (pACAAGACUCUAA-(2-phosphate)AUCUUG, 30°C) [Saccharomyces cerevisiae]; 0.000004 mM for 2'-phospho-[ligated tRNA] [Escherichia coli]; 0.00002 mM for 8-mer 2' phosphorylated RNA (pGUAA-(2-phosphate)AUCU, 30°C) [Saccharomyces cerevisiae]; 0.00015 mM for 18-mer 2' phosphorylated RNA (37°C) [Escherichia coli]; 0.00015 mM for 3-mer 2' phosphorylated RNA (pApA-(2-phosphate)pA, 30°C) [Saccharomyces cerevisiae]; 0.00025 mM for 8-mer 2' phosphorylated RNA (37°C) [Escherichia coli]; 0.000325 mM for 3-mer 2' phosphorylated RNA (pUpU-(2-phosphate)pUs, 30°C) [Saccharomyces cerevisiae]; 0.00048 mM for 3-mer 2' phosphorylated RNA (pApU-(2-phosphate)pA, 30°C) [Saccharomyces cerevisiae]; 0.00065 mM for 3-mer 2' phosphorylated RNA (pApApA-(2-phosphate)p, 30°C) [Saccharomyces cerevisiae]; 0.0007 mM for 3-mer 2' phosphorylated RNA (pApA-(2-phosphate)pA, 37°C) [Escherichia coli]; 0.0013 mM for 3-mer 2' phosphorylated RNA (pAAA-(2-phosphate)p, 37°C) [Escherichia coli]; 0.0018 mM for 3-mer 2' phosphorylated RNA (pUpU-(2-phosphate)pU, 37°C) [Escherichia coli]; 0.003 mM for 3-mer 2' phosphorylated RNA (pApApA-(2-phosphate)pOCH3, 30°C) [Saccharomyces cerevisiae]; 0.0038 mM for 3-mer 2' phosphorylated RNA (pAAA-(2-phosphate)pOCH3, 37°C) [Escherichia coli]; 0.04 mM for 3-mer 2' phosphorylated RNA (pApApA-(2-phosphate), 30°C) [Saccharomyces cerevisiae]
kcat: for 8-mer 2' phosphorylated RNA (37°C, vmax = 170 fmol/min/ng) [Escherichia coli]; for 18-mer 2' phosphorylated RNA (37°C, vmax = 99 fmol/min/ng) [Escherichia coli]; for 3-mer 2' phosphorylated RNA (pAAA-(2-phosphate)p, 37°C, vmax = 1.4 fmol/min/ng) [Escherichia coli]; for 3-mer 2' phosphorylated RNA (pAAA-(2-phosphate)pOCH3, 37°C, vmax = 45 fmol/min/ng) [Escherichia coli]; for 3-mer 2' phosphorylated RNA (pApA-(2-phosphate)pA, 37°C, vmax = 280 fmol/min/ng) [Escherichia coli]; for 3-mer 2' phosphorylated RNA (pUpU-(2-phosphate)pU, 37°C, vmax = 1030 fmol/min/ng) [Escherichia coli]; for [ligated tRNA] (vmax = 0.26 fmol/min/ng) [Escherichia coli]; 0.0016 s-1 for 2'-phospho-[ligated tRNA] [Saccharomyces cerevisiae]; 0.0057 s-1 for 3-mer 2' phosphorylated RNA (pApApA-(2-phosphate), 30°C) [Saccharomyces cerevisiae]; 0.04 s-1 for 18-mer 2' phosphorylated RNA (pACAAGACUCUAA-(2-phosphate)AUCUUG, 30°C) [Saccharomyces cerevisiae]; 0.147 s-1 for 3-mer 2' phosphorylated RNA (pUpU-(2-phosphate)pU, 30°C) [Saccharomyces cerevisiae]; 0.15 s-1 for 3-mer 2' phosphorylated RNA (pApApA-(2-phosphate)p, 30°C) [Saccharomyces cerevisiae]; 0.317 s-1 for 8-mer 2' phosphorylated RNA (pGUAA-(2-phosphate)AUCU, 30°C) [Saccharomyces cerevisiae]; 0.45 s-1 for 3-mer 2' phosphorylated RNA (pApU-(2-phosphate)pA, 30°C) [Saccharomyces cerevisiae]; 0.73 s-1 for 3-mer 2' phosphorylated RNA (pApA-(2-phosphate)pA, 30°C) [Saccharomyces cerevisiae]; 1.173 s-1 for 3-mer 2' phosphorylated RNA (pApApA-(2-phosphate)pOCH3, 30°C) [Saccharomyces cerevisiae]; 6.08 s-1 for 3-mer 2' phosphorylated RNA (pApApA-(2-phosphate)pOCH3, 30°C) [Saccharomyces cerevisiae]
Specific activity: 200000000 units/mg for recombinant Tpt1 produced in Escherichia coli and 140000000 units/mg for Tpt1 purified from yeast [Saccharomyces cerevisiae]
Molecular weight: 30000 Da (SDS-PAGE) [Saccharomyces cerevisiae]
Storage: -20°C, Tris buffer, pH 7.5, 50% glycerol [Escherichia coli, Saccharomyces cerevisiae]
Cloning: expression in Escherichia coli BL21(DE3) [Escherichia coli]; overexpression in Escherichia coli BL21(DE3) [Saccharomyces cerevisiae]
Purification: KptA-His6 10% purified by sonication, immobilized metal ion chromatography, centrifugation [Escherichia coli]; Tpt1-His6 50% purified by sonication, immobilized metal ion chromatography, centrifugation [Saccharomyces cerevisiae]
Names used: KptA [Escherichia coli]; Tpt1 [Saccharomyces cerevisiae]; yeast 2'-phosphotransferase [Saccharomyces cerevisiae]

Hu, Q.D.; Lu, H.; Huo, K.; Ying, K.; Li, J.; Xie, Y.; Mao, Y.; Li, Y.Y. A human homolog of the yeast gene encoding tRNA 2'-phosphotransferase: cloning, characterization and complementation analysis (2003), Cell. Mol. Life Sci., 60, 1725-1732.
Organisms: Arabidopsis thaliana, Archaeoglobus fulgidus, Clostridium perfringens, Escherichia coli, Fusobacterium nucleatum, Methanopyrus kandleri, Mus musculus, Rattus norvegicus, Saccharomyces cerevisiae, Schizosaccharomyces pombe, Streptomyces coelicolor, Homo sapiens
Protein: TRPT1 (Q86TN4) [Homo sapiens]
Localisation: chromosome (at 11q13) [Homo sapiens]
Source tissue: heart (high level of TRPT1 transcript) [Homo sapiens]; kidney (intermediate level of TRPT1 transcript) [Homo sapiens]; liver (intermediate level of TRPT1 transcript) [Homo sapiens]; nothing detectable in spleen, small intestine, lung, peripheral blood leukocytes, brain and colon [Homo sapiens]; placenta (low level of TRPT1 transcript) [Homo sapiens]; skeletal muscle (highest level of TRPT1 transcript) [Homo sapiens]; thymus (low level of TRPT1 transcript) [Homo sapiens]
Molecular weight: 27800 Da (estimated theorethical molecular mass of the deduced translation product) [Homo sapiens]
Cloning: expression in Saccharomyces cerevisiae tpt1 mutant strain Y2, the human TRPT1 gene could complement this mutation [Homo sapiens]; expression in Saccharomyces cerevisiae tpt1 mutant strain Y2, the wild-type yeast TPT1 could complement this mutation [Saccharomyces cerevisiae]
Names used: human TRPT1 [Homo sapiens]; Tpt1 [Saccharomyces cerevisiae]; tRNA 2'-phosphotransferase [Mus musculus, Escherichia coli, Homo sapiens, Rattus norvegicus, Saccharomyces cerevisiae, Arabidopsis thaliana, Schizosaccharomyces pombe, Streptomyces coelicolor, Fusobacterium nucleatum, Clostridium perfringens, Archaeoglobus fulgidus, Methanopyrus kandleri]

Mc Craith, S.M.; Phizicky, E.M. An enzyme from Saccharomyces cerevisiae uses NAD+ to transfer the splice junction 2'-phosphate from ligated tRNA to an acceptor molecule (1991), J. Biol. Chem., 266, 11986-11992.
Organisms: Saccharomyces cerevisiae
Substrates and products: 2'-phospho-[ligated tRNA] + NAD+ -> mature tRNA + ADP ribose-1'',2''-phosphate + nicotinamide + H2O (specificity for substrates bearing an internal 2'-phosphate)
Cofactors: UMP, SAMP, cAMP, UTP, CTP, GTP, ATP and derivatives of NAD+ like NMN, ADP-ribose, ATP-ribose, NADPH, NADP+, NADH do not support dephosphorylation; NAD+ (heatstable)
Metals and ions: Mg2+ (required for activity); Ca2+ and Zn2+ have no effect on activity
Inhibitors (-): EDTA (inhibition of reaction by molar exess of EDTA over Mg2+)

Zillman, M.; Gorovsky, M.A.; Phizicky, E.M. HeLa cells contain a 2'-phosphate-specific phosphotransferase similar to a yeast enzyme implicated in tRNA splicing (1992), J. Biol. Chem., 267, 10289-10294.
Organisms: Homo sapiens, Saccharomyces cerevisiae
Substrates and products: 2'-phospho-[ligated tRNA] + NAD+ -> mature tRNA + ADP ribose-1'',2''-phosphate + nicotinamide + H2O (minimal substrate is a dinucleotide containing an internal 2' phosphate, 600fold more specific for 2'phosphates than for eihter 5'- or 3'-terminal phosphates, 20fold more specific for internal 2' phosphates than for terminal 2' 3', or 2'3'-cyclic phosphates, at least 50fold more specific for internal 2' phosphates than terminal 2' phosphates) [Homo sapiens]; 2'-phospho-[ligated tRNA] + NAD+ -> mature tRNA + ADP ribose-1'',2''-phosphate + nicotinamide + H2O (minimal substrate is a dinucleotide containing an internal 2'-phosphate) [Saccharomyces cerevisiae]
Source tissue: HeLa cell [Homo sapiens]
Storage: -20, Tris-HCl buffer, pH. 8.0, 50% glycerol, several months [Homo sapiens]; -80°C, Tris-HCl buffer, pH 8.0, 20% glycerol [Homo sapiens]
Purification: partially purified by chromatography on heparin-agarose [Homo sapiens]
Names used: HeLa cell 2'-phosphotransferase [Homo sapiens]; yeast 2'-phosphotransferase [Saccharomyces cerevisiae]

Spinelli, S.L.; Kierzek, R.; Turner, D.H.; Phizicky, E.M. Transient ADP-ribosylation of a 2'-phosphate implicated in its removal from ligated tRNA during splicing in yeast (1999), J. Biol. Chem., 274, 2637-2644.
Organisms: Escherichia coli, Mus musculus, Saccharomyces cerevisiae
Substrates and products: 2'-phospho-[ligated tRNA] + NAD+ -> mature tRNA + ADP ribose-1'',2''-phosphate + nicotinamide + H2O (mTpt1 can catalyze the conversion of the KptA-generated intermediate to both product and the original substrate) [Mus musculus]; 2'-phospho-[ligated tRNA] + NAD+ -> mature tRNA + ADP ribose-1'',2''-phosphate + nicotinamide + H2O (production of a reaction intermediate, nicotinamide release occurs during intermediate formation, KptA can catalyze the conversion of the intermediate to both product and the original substrate) [Escherichia coli]; 2'-phospho-[ligated tRNA] + NAD+ -> mature tRNA + ADP ribose-1'',2''-phosphate + nicotinamide + H2O (Tpt1 can catalyze the conversion of the KptA-generated intermediate to both product and the original substrate) [Saccharomyces cerevisiae]
Temperature optimum: 30 °C [Saccharomyces cerevisiae]; 37 °C [Mus musculus, Escherichia coli]
Cloning: expression in Escherichia coli [Mus musculus, Escherichia coli, Saccharomyces cerevisiae]
Purification: by Blue Sepharose column chromatography [Mus musculus, Escherichia coli]; by nickel affinity chromatography [Saccharomyces cerevisiae]
Names used: KptA [Escherichia coli]; mTPT1 [Mus musculus]; Tpt1 [Saccharomyces cerevisiae]

Kato-Murayama, M.; Bessho, Y.; Shirouzu, M.; Yokoyama, S. Crystal structure of the RNA 2'-phosphotransferase from Aeropyrum pernix K1 (2005), J. Mol. Biol., 348, 295-305.
Organisms: Aeropyrum pernix, Arabidopsis thaliana, Archaeoglobus fulgidus, Escherichia coli, Homo sapiens, Methanosarcina mazei, Pseudomonas aeruginosa, Pyrococcus horikoshii, Saccharomyces cerevisiae
Protein: K1 [Aeropyrum pernix]
Crystal structure: hanging-drop vapor-diffusion method, multiwavelength anomalous diffraction method at 2.8 angstrom, structure of enzyme of two globular domains, N and C-domains, which form a cleft in the center [Aeropyrum pernix]
Cloning: expression in Escherichia coli B834(DE3) [Aeropyrum pernix]
Purification: sonication, centrifugation [Aeropyrum pernix]
Names used: RNA 2'-phosphotransferase [Escherichia coli, Homo sapiens, Saccharomyces cerevisiae, Arabidopsis thaliana, Pseudomonas aeruginosa, Archaeoglobus fulgidus, Pyrococcus horikoshii, Methanosarcina mazei, Aeropyrum pernix]

Kierzek, R.; Steiger, M.A.; Spinelli, S.L.; Turner, D.H.; Phizicky, E.M. The chemical synthesis of oligoribonucleotides with selectively placed 2'-O-phosphates (2000), Nucleosides Nucleotides Nucleic Acids, 19, 917-933.
Organisms: Saccharomyces cerevisiae
Substrates and products: 18-mer 2' phosphorylated RNA + NAD+ -> ? (ACAAGACUGUAA-(2-phosphate)AUCUUG); 3-mer 2' phosphorylated RNA + NAD+ -> ? (AU-(2-phosphate)U); 8-mer 2' phosphorylated RNA + NAD+ -> ? (GUAA-(2-phosphate)AUCU)
Cloning: expression in Escherichia coli
Purification: partially purified as a His6-tagged protein
Names used: yeast 2'-phosphotransferase

Spinelli, S.L.; Malik, H.S.; Consaul, S.A.; Phizicky, E.M. A functional homolog of a yeast tRNA splicing enzyme is conserved in higher eukaryotes and in Escherichia coli (1998), Proc. Natl. Acad. Sci. USA, 95, 14136-14141.
Organisms: Arabidopsis thaliana, Archaeoglobus fulgidus, Candida albicans, Mus musculus, no activity in Bacillus subtilis, no activity in Haemophilus influenzae, no activity in Helicobacter pylori, no activity in Mycoplasma genitalium, Pseudomonas aeruginosa, Pyrococcus horikoshii, Saccharomyces cerevisiae, Schizosaccharomyces pombe, Escherichia coli
Protein: K12 strain [Escherichia coli]
Substrates and products: 2'-phospho-[ligated tRNA] + NAD+ -> mature tRNA + ADP ribose-1'',2''-phosphate + nicotinamide + H2O [Mus musculus, Escherichia coli, Saccharomyces cerevisiae, Arabidopsis thaliana, Schizosaccharomyces pombe, Candida albicans]
Cloning: expression in Escherichia coli [Candida albicans]; expression in Escherichia coli as a His-6 fusion [Saccharomyces cerevisiae]; expression in Escherichia coli as a His-6 fusion, expression in Saccharomyces cerevisiae tpt1 mutant [Mus musculus, Escherichia coli]; expression in Saccharomyces cerevisiae tpt1 mutants [Arabidopsis thaliana, Schizosaccharomyces pombe]
Purification: partially purified [Mus musculus, Escherichia coli, Saccharomyces cerevisiae]
Names used: KptA [Escherichia coli]; mTPT1 [Mus musculus, Pseudomonas aeruginosa, Archaeoglobus fulgidus, Pyrococcus horikoshii]; Tpt1 [Saccharomyces cerevisiae, Candida albicans]

Sawaya, R.; Schwer, B.; Shuman, S. Structure-function analysis of the yeast NAD+-dependent tRNA 2'-phosphotransferase Tpt1 (2005), RNA, 11, 107-113.
Organisms: Aeropyrum pernix, Archaeoglobus fulgidus, Clostridium perfringens, Drosophila melanogaster, Escherichia coli, Homo sapiens, Leishmania major, Nostoc punctiforme, Pyrococcus horikoshii, Saccharomyces cerevisiae, Schizosaccharomyces pombe, Trypanosoma cruzi
Variants: F72A (temperature sensitive) [Saccharomyces cerevisiae]; H117A (colony size indistinguishable from that of wild-type TPT1 strain) [Saccharomyces cerevisiae]; H117A-T119A (lethal in vivo) [Saccharomyces cerevisiae]; H142A (colony size indistinguishable from that of wild-type TPT1 strain) [Saccharomyces cerevisiae]; H22A (lethal in vivo) [Escherichia coli]; H24A (lethal in vivo) [Saccharomyces cerevisiae]; H24N (lethal in vivo) [Saccharomyces cerevisiae]; H24Q (lethal in vivo) [Saccharomyces cerevisiae]; H90A (colony size indistinguishable from that of wild-type TPT1 strain) [Saccharomyces cerevisiae]; K16A (colony size indistinguishable from that of wild-type TPT1 strain) [Saccharomyces cerevisiae]; K69A (colony size indistinguishable from that of wild-type TPT1 strain) [Saccharomyces cerevisiae]; R125A (lethal in vivo) [Escherichia coli]; R138A (lethal in vivo) [Saccharomyces cerevisiae]; R138K (colony size indistinguishable from that of wild-type TPT1 strain) [Saccharomyces cerevisiae]; R138Q (lethal in vivo) [Saccharomyces cerevisiae]; R158A (colony size indistinguishable from that of wild-type TPT1 strain) [Saccharomyces cerevisiae]; R21A (lethal in vivo) [Escherichia coli]; R23A (lethal in vivo) [Saccharomyces cerevisiae]; R23K (lethal in vivo) [Saccharomyces cerevisiae]; R23Q (lethal in vivo) [Saccharomyces cerevisiae]; R69A (lethal in vivo) [Escherichia coli]; R71A (lethal in vivo) [Saccharomyces cerevisiae]; R71K (lethal in vivo) [Saccharomyces cerevisiae]; R71Q (grows slower than wild-type, temperature sensitive) [Saccharomyces cerevisiae]; S91A (colony size indistinguishable from that of wild-type TPT1 strain) [Saccharomyces cerevisiae]; T119A (colony size indistinguishable from that of wild-type TPT1 strain) [Saccharomyces cerevisiae]; Y38A (colony size indistinguishable from that of wild-type TPT1 strain) [Saccharomyces cerevisiae]
Subunits: monomer (SDS-PAGE) [Saccharomyces cerevisiae]
Molecular weight: 25000 Da (gel filtration) [Saccharomyces cerevisiae]
Temperature range: 18-37 °C (growth of mutants K16A, K69A, H90A, S91A, H117A, T119A, H142A, R158A and R138K on yeast medium/peptone/dextrose agar, colony sizes were similar to that of wild-type TPT1 cells) [Saccharomyces cerevisiae]; 18-30 °C (F27A, R71Q, TPT1(1-220) and TPT1(1-210) cells failed to grow at 37°C on yeast medium/peptone/dextrose agar, R71Q and TPT1(1-210) strains grew slower than wild-type TPT1) [Saccharomyces cerevisiae]; 25-30 °C (growth of mutants K16A, Y38A, K69A, F72A, H90A, S91A, H117A, T119A, H142A, R158A, TPT1(1-220) and TPT1(1-210) on 5-fluoroorotic acid agar medium) [Saccharomyces cerevisiae]
Storage: -80, Tris-HCl buffer, pH 8.0, 10% glycerol [Saccharomyces cerevisiae]
Cloning: expression from Saccharomyces cerevisiae vectors [Saccharomyces cerevisiae]; expression in Saccharomyces cerevisiae [Escherichia coli]
Purification: Ni-agarose chromatography [Escherichia coli, Saccharomyces cerevisiae]
Names used: KptA [Escherichia coli]; Tpt1 [Saccharomyces cerevisiae]

Steiger, M.A.; Jackman, J.E.; Phizicky, E.M. Analysis of 2'-phosphotransferase (Tpt1p) from Saccharomyces cerevisiae: evidence for a conserved two-step reaction mechanism (2005), RNA, 11, 99-106.
Organisms: Saccharomyces cerevisiae
Substrates and products: NAD+ + trinucleotide substrate requires ca. 0.0004 mM Tpt1 K69A/R71S, only 0.0000003 mM Tpt1p is required for similar or greater product formation; products: ADP-ribosylated RNA
Variants: C85R no accumulation of the reaction intermediate; D34A no accumulation of the reaction intermediate; H117A no accumulation of the reaction intermediate; H140A no accumulation of the reaction intermediate; H140A/H142A no accumulation of the reaction intermediate; H140A/V141A/H142A no accumulation of the reaction intermediate; H142A no accumulation of the reaction intermediate; H90A no accumulation of the reaction intermediate; I167L/D168K no accumulation of the reaction intermediate; K69A/R71S this mutant produces a substantial amount of the reaction intermediate; M136G no accumulation of the reaction intermediate; N185A no accumulation of the reaction intermediate; Q88A/H90A/S91A no accumulation of the reaction intermediate; Q88Y no accumulation of the reaction intermediate; R138A no accumulation of the reaction intermediate; R158H no accumulation of the reaction intermediate; R23A/H24A no accumulation of the reaction intermediate; S155A no accumulation of the reaction intermediate; S15A/K16A no accumulation of the reaction intermediate; S183A no accumulation of the reaction intermediate; S91A no accumulation of the reaction intermediate
Cloning: expression in Escherichia coli
Purification: immobilized metal ion affinity chromatography, > 80% purified by SDS-PAGE
Names used: Tpt1p

Spinelli, S.L.; Consaul, S.A.; Phizicky, E.M. A conditional lethal yeast phosphotransferase (tpt1) mutant accumulates tRNAs with a 2'-phosphate and an undermodified base at the splice junction (1997), RNA, 3, 1388-1400.
Organisms: Escherichia coli, Saccharomyces cerevisiae
Substrates and products: 2'-phospho-[ligated tRNA] + NAD+ -> mature tRNA + ADP ribose-1'',2''-phosphate + nicotinamide + H2O [Escherichia coli]; 2'-phospho-[ligated tRNA] + NAD+ -> mature tRNA + ADP ribose-1'',2''-phosphate + nicotinamide + H2O (tRNA_Leu_UAG, tRNA_SER, tRNA_LEU_CAA, tRNA_TYR, tRNA_LYS, tRNA_PRO1, tRNA_PRO2, tRNA_PHE, unidentified tRNA) [Saccharomyces cerevisiae]
Purification: partially purified by Blue sepharose column chromatography [Escherichia coli]; partially purified, GST-Tpt1 fusion protein purified by glutahthione agarose chromatography [Saccharomyces cerevisiae]
Names used: Tpt1 [Escherichia coli, Saccharomyces cerevisiae]

Englert, M.; Latz, A.; Becker, D.; Gimple, O.; Beier, H.; Akama, K. Plant pre-tRNA splicing enzymes are targeted to multiple cellular compartments (2007), Biochimie, 89, 1351-1365.
Organisms: Arabidopsis thaliana
Protein: plant splicing enzymes fused to GFP by their transient expression in Allium epidermal and Vicia guard cells.
Natural substrates and products: 2'-phospho-(ligated tRNA) + NAD+ => mature tRNA + ADP-ribose1'',2''-phosphate + nicotinamide + H2O (last step in the pre-tRNA splicing process)
Cofactors: NAD+
Localisation: chloroplast (enzyme contains chloroplast transit signals at the N-terminus, 2'-phosphotransferase are not required for classical tRNA splicing in chloroplast, it has an alternative function); cytoplasm; mitochondrion (2'-phosphotransferase shows a tendency to associate with mitochondria); nucleus; proplastid
Source tissue: epidermis (Upper epidermis of Allium cepa is used for transient expression); leaf epidermis (Lower leaf epidermis from Vicia faba is used for transient expression)
Subunits: monomer (in plants)
Cloning: Fusion of the coding region of the splicing enzyme in-frame to the amino-terminus of the green fluorescent protein (GFP). Full-length 2'-phosphotransferase cDNA (289 aa) and a short version of the same polypeptide starting with the second methionine at position 33 are fused to the coding region of GFP. Additionally, the N-terminal sequence of 97 amino acids derived from the 2'-phosphotransferase is directly fused to GFP.
Names used: 2'-phosphotransferase (removes 2'-phosphate from the splice junction of the precursor t-RNA); AtPt; NAD+-dependent 2'-phosphotransferase; Tpt1

Lackey, J.G.; Ron, D.; Damha, M.J.; Harding, H.P. Toward the discovery of new antifungal agents: the design and validation of a novel 2P-RNA probe and high throughput screening assay against 2-phosphotransferase Tpt1p (2008), Nucleic Acids Symp. Ser., 52, 475-476.
Organisms: yeasts
Natural substrates and products: 2'-phospho-(ligated tRNA) + NAD+ -> mature tRNA + ADP-ribose 1'',2''-phosphate + nicotinamide + H2O (enzyme catalyzes final step in tRNA splicing)
Substrates and products: synthesis of 5'-Lv-2'-DMT-3'-phosphoramidite-G monomer containing an internal 2-phosphate for incorporation in synthetic RNA in order to construct a fluorescent oligoribonucleotide probe for a high throughput screening assay against yeast Tpt1p.
Cofactors: NAD+
Names used: 2'-phosphotransferase; Tpt1p

Harding, H.P.; Lackey, J.G.; Hsu, H.C.; Zhang, Y.; Deng, J.; Xu, R.M.; Damha, M.J.; Ron, D. An intact unfolded protein response in Trpt1 knockout mice reveals phylogenic divergence in pathways for RNA ligation (2008), RNA, 14, 225-232.
Organisms: Mus musculus
Protein: inactivation of the enzyme is done in knockout mice
Natural substrates and products: 2'-phospho-(ligated tRNA) + NAD+ -> mature tRNA + ADP-ribose 1'',2''-phosphate + nicotinamide + H+; Comparison of incorporation of 3H-tyrosine and 35S-methionine/cysteine into total proteins confirms that wild-type and Trpt1-/-cells have similar incorporation rates of either amino acid.
Cofactors: NAD+
Metals and ions: Mg2+ (5 mM in the activity assay)
Specific activity: Despite lack of detectable in vitro RNA 2'-phosphotransferase activity in lysates of cells derived from the Trpt1 knockout mice, there is no evidence for a defect in the unfolded protein response or in tRNA function.; Immunoprecipitation of Trpt1 from heart lysates, followed by immunoblot with an antiserum raised to bacterially expressed murine Trpt1 reveals that Trpt1-/-mice lack 2'-phosphotransferase activity yet retain the ability to translate spliced transcription factor XBP-1 mRNA and synthesize tyrosine-containing proteins at wild-type levels. Heterozygotes express 50% of wild-type levels. Extracts of Trpt1+/+cells have measurable NAD+-dependent 2'-phosphotransferase activity.
Source tissue: blastocyst (Clones from two individually selected heterozygous ES cell lines are injected into blastocysts and the resultant founder chimeras bred to obtain two lines of knockout Trpt1+/- and knockout Trpt1-/-mice.); heart; MEF cell (Trpt1+/+ and Trpt1-/-cell lines are obtained by serial passage of SV40-T-antigen transfected mouse embryonic fibroblasts)
pH optimum: 7.5 (assay at)
Temperature optimum: 30 °C (assay at)
Cloning: The murine Trpt1 gene is targeted in E14 ES cells with a positive/negative selection vector. Trpt1 gene is disrupted by homologous recombination in ES cells, deleting exons 3, 4, and part of exon 5 that encode amino acids 48-173. Clones from two individually selected heterozygous ES cell lines are injected into blastocysts and the resultant founder chimeras bred to obtain two lines of Trpt1+/- and Trpt1-/-mice that are both viable and healthy and are normally fertile. Cell culture: Trpt1+/+ and Trpt1-/-cell lines are obtained by serial passage of SV40-T-antigen transfected mouse embryonic fibroblasts.
Application: Inhibitors of Tpt1p might prove useful as selective antifungal agents.
Names used: 2'-phosphotransferase; Tpt1p (Mammalian genomes encode a single known functional homolog of yeast Tpt1p.); Trpt1

Sorci, L.; Ruggieri, S.; Raffaelli, N. NAD homeostasis in the bacterial response to DNA/RNA damage (2014), DNA Repair, 23, 17-26.
Organisms: Agrobacterium tumefaciens, Agrobacterium tumefaciens C58 / ATCC 33970, Brachyspira hyodysenteriae, Brachyspira hyodysenteriae ATCC 49526, Catenulispora acidiphila, Deinococcus deserti, Deinococcus deserti DSM 17065, Deinococcus gobiensis, Deinococcus gobiensis DSM 21396, Deinococcus radiodurans, Deinococcus radiodurans ATCC 13939, Delftia acidovorans, Delftia acidovorans DSM 14801, Flavobacterium johnsoniae, Fusobacterium nucleatum subsp. nucleatum, Fusobacterium nucleatum subsp. nucleatum ATCC 25586 / JCM14847, Herpetosiphon aurantiacus, Herpetosiphon aurantiacus DSM 785, Saccharomyces cerevisiae, Sebaldella termitidis, Sebaldella termitidis ATCC 33386
Protein: kptA (Q8U9Z2) (gene kptA) [Agrobacterium tumefaciens, Agrobacterium tumefaciens C58 / ATCC 33970]; A0A3B6VB17 (gene kptA) [Brachyspira hyodysenteriae, Brachyspira hyodysenteriae ATCC 49526]; kptA (C7QAQ2) (gene kptA) [Catenulispora acidiphila]; kptA (C1CZ01) (gene kptA) [Deinococcus deserti, Deinococcus deserti DSM 17065]; kptA (H8GTD5) (gene kptA) [Deinococcus gobiensis, Deinococcus gobiensis DSM 21396]; kptA (Q9RRR1) (gene kptA) [Deinococcus radiodurans, Deinococcus radiodurans ATCC 13939]; kptA (A9C0S5) (gene kptA) [Delftia acidovorans, Delftia acidovorans DSM 14801]; kptA (A5FLZ4) (gene kptA) [Flavobacterium johnsoniae]; kptA (Q8R5N7) (gene kptA) [Fusobacterium nucleatum subsp. nucleatum, Fusobacterium nucleatum subsp. nucleatum ATCC 25586 / JCM14847]; kptA (A9B356) (gene kptA) [Herpetosiphon aurantiacus, Herpetosiphon aurantiacus DSM 785]; gene kptA [Saccharomyces cerevisiae]; kptA (D1APE3) (gene kptA) [Sebaldella termitidis, Sebaldella termitidis ATCC 33386]
Natural substrates and products: 2'-phospho-[ligated tRNA] + NAD+ -> mature tRNA + ADP-ribose 1'',2''-phosphate + nicotinamide [Saccharomyces cerevisiae, Fusobacterium nucleatum subsp. nucleatum, Herpetosiphon aurantiacus, Sebaldella termitidis, Catenulispora acidiphila, Flavobacterium johnsoniae, Agrobacterium tumefaciens, Brachyspira hyodysenteriae, Deinococcus radiodurans, Deinococcus deserti, Deinococcus gobiensis, Delftia acidovorans, Delftia acidovorans DSM 14801, Agrobacterium tumefaciens C58 / ATCC 33970, Brachyspira hyodysenteriae ATCC 49526, Herpetosiphon aurantiacus DSM 785, Deinococcus gobiensis DSM 21396, Deinococcus radiodurans ATCC 13939, Fusobacterium nucleatum subsp. nucleatum ATCC 25586 / JCM14847, Deinococcus deserti DSM 17065, Sebaldella termitidis ATCC 33386]
Cofactors: NAD+ [Saccharomyces cerevisiae, Fusobacterium nucleatum subsp. nucleatum, Herpetosiphon aurantiacus, Sebaldella termitidis, Catenulispora acidiphila, Flavobacterium johnsoniae, Agrobacterium tumefaciens, Brachyspira hyodysenteriae, Deinococcus radiodurans, Deinococcus deserti, Deinococcus gobiensis, Delftia acidovorans]
Function: physiological function (in bacteria NAD-dependent RNA 2'-phosphotransferase KptA might be an RNA processing enzyme able to repair the RNA damaged by toxic endoribonucleases) [Catenulispora acidiphila]; physiological function (in yeast the NAD-dependent RNA 2'-phosphotransferase KptA is known to participate in tRNA splicing by removing the splice junction 2'-phosphate from ligated tRNA) [Saccharomyces cerevisiae]; physiological function (the genomic organization of gene kptA suggests that KptA activity is strictly coordinated with the recycling to NAD of its reaction products) [Flavobacterium johnsoniae]
Cloning: gene kptA, encoded in an operon-like cluster with genes encoding RNA polymerase, RNA ligase, and the Hen1/Pnkp RNA repairsystem reported to repair ribotoxin-degraded tRNAs in vitro [Catenulispora acidiphila]; gene kptA, genomic organization, comparisons [Fusobacterium nucleatum subsp. nucleatum, Herpetosiphon aurantiacus, Sebaldella termitidis, Agrobacterium tumefaciens, Brachyspira hyodysenteriae, Deinococcus radiodurans, Deinococcus deserti, Deinococcus gobiensis, Delftia acidovorans]; gene kptA, genomic organization, comparisons, the gene kpta neighborhood includes the genes coding for: (i) the enzyme Nam phosphoribo-syltransferase (NadV), involved in the recycling to NAD of Nam, thepyridine product of the KptA-catalyzed reaction, (ii) the orthologue of the yeast ADPR-1-P phosphatase, implicated in the conversionto ADPR of the adenylylic product, (iii) the enzyme ADPR diphosphatase (ADPRP), responsible for ADPR hydrolysis to AMPand R5P, and (iv) the enzyme PRPP synthetase, which catalyzes PRPP formation from ATP and ribose 5-phosphate [Flavobacterium johnsoniae]
Names used: KptA [Saccharomyces cerevisiae, Fusobacterium nucleatum subsp. nucleatum, Herpetosiphon aurantiacus, Sebaldella termitidis, Catenulispora acidiphila, Flavobacterium johnsoniae, Agrobacterium tumefaciens, Brachyspira hyodysenteriae, Deinococcus radiodurans, Deinococcus deserti, Deinococcus gobiensis, Delftia acidovorans]; NAD-dependent RNA 2'-phosphotransferase [Saccharomyces cerevisiae, Fusobacterium nucleatum subsp. nucleatum, Herpetosiphon aurantiacus, Sebaldella termitidis, Catenulispora acidiphila, Flavobacterium johnsoniae, Agrobacterium tumefaciens, Brachyspira hyodysenteriae, Deinococcus radiodurans, Deinococcus deserti, Deinococcus gobiensis, Delftia acidovorans]; RNA 2'-phosphotransferase [Saccharomyces cerevisiae, Fusobacterium nucleatum subsp. nucleatum, Herpetosiphon aurantiacus, Sebaldella termitidis, Catenulispora acidiphila, Flavobacterium johnsoniae, Agrobacterium tumefaciens, Brachyspira hyodysenteriae, Deinococcus radiodurans, Deinococcus deserti, Deinococcus gobiensis, Delftia acidovorans]